Possible Homo sapiens genes, matched automatically to the figure's text: BAX, BID, BAD, DIABLO
Possible Mus musculus genes, matched automatically to the figure's text: Bax, Bid, Bad, Diablo

Caption: When activated by an apoptotic stimuli the intrinsic apoptosis pathway causes accelerated degradation of the anti-apoptotic BCL-2 proteins (BCL-2, BCL-XL, BCL-W and MCL-1) resulting in activation of the pro-apoptotic BH3 only proteins (PUMA, NOXA, BID, BIM, BAD, BAX and BAK). This results in initiation and propagation of the effector caspases 3 and 7. In cancer cells apoptosis is circumvented through overexpression of the anti-apoptotic BCL-2 proteins and the IAPs. Treatment with GLV-1h68 restores the cells ability to undergo apoptosis by inhibiting the overexpression of these negative regulators of apoptosis.
Paper: Oncolytic vaccinia virus combined with radiotherapy induces apoptotic cell death in sarcoma cells by down-regulating the inhibitors of apoptosis. Michelle J. Wilkinson, et al. Oncotarget. 2016 Dec 6;7(49):81208-81222. PMC5348387, F6
Pathway figure: Oncolytic vaccinia virus combined with radiotherapy induces apoptotic cell death in sarcoma cells by down-regulating the inhibitors of apoptosis
